SdhX regulon
Escherichia coli K-12 MG1655, RegulonDB 14.5

Encoded by: sdhX
Also called: SdhX; RybD
Regulator type: small RNA
Targets: 6 genes (0 activated, 6 repressed, 0 both)
Sequences: binding site in capitals, flanks in lower case

Regulated transcription units and genes:
- fdoGHI-fdhE: fdoG, formate dehydrogenase O subunit α; fdoH, formate dehydrogenase O subunit β; fdoI, formate dehydrogenase O subunit γ; fdhE, formate dehydrogenase formation protein
    repressor, site atgggacgtgACAATGTCGAAACaaggagcaat at -19.0 from the first gene; strong evidence (inferred from expression pattern; site mutation). PMID 30541135
- katG: katG, catalase/hydroperoxidase HPI
    repressor, site aacggtaacaCTGTAGAGGGGAGcacattgatg at -14.0 from the first gene; strong evidence (inferred from expression pattern; site mutation). PMID 30541135
- ackA: ackA, acetate kinase
    repressor, site ataggtacttCCATGTCGAgtaagttagt at 2.0 from the first gene; strong evidence (inferred by a human based on computational evidence; inferred from expression pattern; site mutation; inferred from mutant phenotype). PMID 30541135, 30591570
